Reaction: 2-oxoglutarate + O2 + 7-deoxycylindrospermopsin = cylindrospermopsin + CO2 + succinate
Mass and charge balanced.

The same reaction in each source database:
- Rhea: 7-deoxycylindrospermopsin + 2-oxoglutarate + O2 = cylindrospermopsin + succinate + CO2

Names: 7-deoxycylindrospermopsin hydroxylase
EC numbers: 1.14.11.70 (7-deoxycylindrospermopsin hydroxylase)
Source identifiers: Rhea 18757
MetaNetX MNXR165968
